Pathway figure: Mesenchymal Stem Cell Derived Secretome and Extracellular Vesicles for Acute Lung Injury and Other Inflammatory Lung Diseases
Paper: Mesenchymal Stem Cell Derived Secretome and Extracellular Vesicles for Acute Lung Injury and Other Inflammatory Lung Diseases. Antoine Monsel, et al. Expert Opin Biol Ther. ;16(7):859-871. PMC5280876, F3
Text mining of the figure suggests these Homo sapiens genes: IGF1R, MECP2, ICAM1, VCAM1

Caption: A) Acute Kidney Injury: MSC EV provided reno-protection by horizontal transfer of IGF-1R mRNA to renal tubular cells and by activating ERK½ MAPK; B) Myocardial Infarction: MSC EV contained: 1) Integrins that could home exosomes to cardiomyocytes that expressed ICAM-1, a ligand for integrins, or to VCAM-1 on endothelial cells; 2) CD73, present on the surface of exosomes, activated reperfusion injury salvage kinases by increased expression of pro-survival protein kinases such as Akt and ERK½; 3) CD59 (protectin), a widely expressed glycosylphosphatidylinositol-anchored membrane protein, prevented the formation of membrane attack complexes and inhibited complement-mediated lysis; 4) Glycolytic enzymes that could ameliorate energy deficit and potentially increase glycolytic flux and ATP production in the reperfused myocardium; 5) Active 20S proteasomes, which is responsible for the degradation of approximately 90% of all intracellular protein damaged by oxidation; 6) And microRNAs, such as the anti-apoptotic effect of miR-22, which directly targeted Mecp2 and reduced the expression of p53 upregulated modulator of apoptosis via miR-221; C) Liver Injury: MSC EV inhibited epithelial to mesenchymal transition and collagen production by suppressing the activation of TGF-β1/Smad signaling pathway. MSC EV administration was also associated with higher expression of proliferation proteins (PCNA and cyclin D1), the anti-apoptotic gene, Bcl-xL, and STAT3; D) Brain Injury: MSCs transferred to injured neural cells EV microRNAs, such as miR-133b, which were involved in regeneration of motor neuron axons.
